Type: synthetic organic, approved drug

Targets:
Nav1.2 [Scn2a] (channel blocker, antagonist, family selective; pIC50 4.5; rat; PMID 24065921)
Nav1.3 [Scn3a] (channel blocker, antagonist; pIC50 3.4; rat; PMID 18378801)
Nav1.7 [SCN9A] (channel blocker, antagonist; pIC50 3.7; human; PMID 18378801)
Nav1.8 [Scn10a] (channel blocker, antagonist; pIC50 4.8; rat; PMID 18378801)

Ligand: lacosamide